MNXR171252: UDP-alpha-D-glucose:diglucosyl-enterobactin 5'-C-beta-D-glucosyltransferase (configuration-inverting)

Reaction: UDP + H(+) + triglucosyl-enterobactin = UDP-alpha-D-glucose + diglucosyl-enterobactin
Mass and charge balanced.
EC numbers: 2.4.1.369 (enterobactin C-glucosyltransferase)

The same reaction in each source database:
- KEGG R12471 (UDP-alpha-D-glucose:diglucosyl-enterobactin 5'-C-beta-D-glucosyltransferase (configuration-inverting)): UDP-glucose + Diglucosyl-enterobactin <=> UDP + Triglucosyl-enterobactin
- MetaCyc RXN-20006: UDP-alpha-D-glucose + salmochelin S4 => triglucosyl-enterobactin + UDP + H+
- Rhea 59100: diglucosyl-enterobactin + UDP-alpha-D-glucose = triglucosyl-enterobactin + UDP + H(+)
